IGSF1 (Homo sapiens): relations recorded in Comparative Toxicogenomics Database
Pathway Commons computed the links between genes from records about chemicals. Many just mean that two genes share a chemical or a treatment in the cited papers.

IGSF1 has its expression controlled by NOG [PMID 27188386].
IGSF1 is affected by (+)-catechin [PMID 24763279]; 17beta-estradiol [PMID 19619570, 21185374]; 2,3,7,8-tetrachlorodibenzodioxine [PMID 19619570]; 2,3-dimethoxynaphthalene-1,4-dione [PMID 17547211]; CGP 52608 [PMID 28238834]; aldehyde [PMID 25014914]; all-trans-retinoic acid [PMID 21934132]; benzo[a]pyrene [PMID 27901495, 32234424]; bisphenol A [PMID 31601247]; butanal [PMID 26079696]; caffeine [PMID 35688186]; copper(II) sulfate [PMID 19549813]; cosmetic [PMID 33325755]; cyclosporin A [PMID 20106945, 25562108]; dicrotophos [PMID 28302478]; dorsomorphin [PMID 27188386]; doxorubicin [PMID 29803840]; flame retardant [PMID 33325755]; fulvestrant [PMID 31601247]; ivermectin [PMID 32959892]; levonorgestrel [PMID 19074003]; methylmercury chloride [PMID 28001369]; nickel dichloride [PMID 17547211]; pentanal [PMID 26079696]; perfluorooctanoic acid [PMID 33325755].
IGSF1 is affected by phenylmercury acetate [PMID 27188386]; phytoestrogen [PMID 33325755]; plasticiser [PMID 33325755]; propanal [PMID 26079696]; quercetin [PMID 21632981]; sunitinib [PMID 31533062]; testosterone undecanoate [PMID 19074003]; trichostatin A [PMID 26705709]; valproic acid [PMID 19101580, 25979313, 29154799]; vorinostat [PMID 27188386].
IGSF1 is in a complex with RORA.